Organism: Homo sapiens

Regulation collected from pathway and interaction resources:
- MYC (Myc proto-oncogene protein) activates (majority of sources) or inhibits [this gene product] [TransmiR; PMID 17943719, 19066217, 20008931, 20643754, 20878079]
- E2F1 (Transcription factor E2F1) induces transcription of [this gene product] [TransmiR; PMID 17135249, 19034270, 19066217]
- CCND1 (G1/S-specific cyclin-D1) induces transcription of [this gene product] [TransmiR; PMID 18695042, 28090171]
- MYCN (N-myc proto-oncogene protein) induces transcription of [this gene product] [TransmiR; PMID 17943719, 19351822]
- AR (Androgen receptor) induces transcription of [this gene product] [TransmiR; PMID 27501757]
- BMPR1A (Bone morphogenetic protein receptor type-1A) induces transcription of [this gene product] [TransmiR; PMID 24068957]
- CEBPB (CCAAT/enhancer-binding protein beta) represses transcription of [this gene product] [TransmiR; PMID 26868909]
- E2F2 (Transcription factor E2F2) induces transcription of [this gene product] [TransmiR; PMID 17135249]
- E2F3 (Transcription factor E2F3) induces transcription of [this gene product] [TransmiR; PMID 17135249]
- ELK1 (ETS domain-containing protein Elk-1) induces transcription of [this gene product] [TransmiR; PMID 26472816]
- ESR1 (Estrogen receptor) induces transcription of [this gene product] [TransmiR; PMID 19706389]
- HES1 (Transcription factor HES-1) induces transcription of [this gene product] [TransmiR; PMID 23998804]
- MAPK14 (Mitogen-activated protein kinase 14) regulates transcription of [this gene product] [TransmiR; PMID 22828869]
- MAX (Protein max) represses transcription of [this gene product] [TransmiR; PMID 21806958]
- MNT (Max-binding protein MNT) represses transcription of [this gene product] [TransmiR; PMID 21806958]
- MXI1 (Max-interacting protein 1) represses transcription of [this gene product] [TransmiR; PMID 21806958]
- NANOG (Homeobox protein NANOG) induces transcription of [this gene product] [TransmiR; PMID 25392304]
- NFKB1 (Nuclear factor NF-kappa-B p105 subunit) represses transcription of [this gene product] [TransmiR; PMID 22286762]
- NKX2-5 (Homeobox protein Nkx-2.5) induces transcription of [this gene product] [TransmiR; PMID 19148830]
- PIM1 (Serine/threonine-protein kinase pim-1) induces transcription of [this gene product] [TransmiR; PMID 23749113]
- RELA (Transcription factor p65) induces transcription of [this gene product] [TransmiR; PMID 20144951]
- RUNX1 (Runt-related transcription factor 1) represses transcription of [this gene product] [TransmiR; PMID 17589498]
- SMAD3 (SMAD family member 3) induces transcription of [this gene product] [TransmiR; PMID 24378993]
- SP1 (Transcription factor Sp1) regulates transcription of [this gene product] [TransmiR; PMID 21806958]
- SPI1 (Transcription factor PU.1) represses transcription of [this gene product] [TransmiR; PMID 21897363]
- SREBF2 (Sterol regulatory element-binding protein 2) induces transcription of [this gene product] [TransmiR; PMID 25550451]
- STAT3 (Signal transducer and activator of transcription 3) induces transcription of [this gene product] [TransmiR; PMID 19390056]
- STAT5A (Signal transducer and activator of transcription 5A) induces transcription of [this gene product] [TransmiR; PMID 22389215]
- TAF15 (TATA-binding protein-associated factor 2N) regulates transcription of [this gene product] [TransmiR; PMID 23128393]
- TFAP2A (Transcription factor AP-2-alpha) induces transcription of [this gene product] [TransmiR; PMID 24068957]
- TLX1 (T-cell leukemia homeobox protein 1) induces transcription of [this gene product] [TransmiR; PMID 19148830]
- TLX3 (T-cell leukemia homeobox protein 3) induces transcription of [this gene product] [TransmiR; PMID 19148830]
- TNF (Tumor necrosis factor) induces transcription of [this gene product] [TransmiR; PMID 19949084]
- TP53 (Cellular tumor antigen p53) represses transcription of [this gene product] [TransmiR; PMID 19696742]

Target: hsa-miR-17-5p
Identifier: MIMAT0000070